Pathway: alpha-ribazole biosynthesis
Organism: Shigella boydii serotype 18 (strain CDC 3083-94 / BS512)

Class: Nucleoside biosynthesis

Sub-pathway: alpha-ribazole from 5,6-dimethylbenzimidazole
Step 1 of 2: Nicotinate-nucleotide--dimethylbenzimidazole phosphoribosyltransferase, gene cobT (SbBS512_E0967), UniProt B2TWR0, EC 2.4.2.21
  5,6-dimethylbenzimidazole + nicotinate beta-D-ribonucleotide = alpha-ribazole 5'-phosphate + nicotinate + H(+) [RHEA:11196]
  Evidence for the pathway: by sequence model
